mir144 (ZFIN:ZDB-MIRNAG-090929-155)
Organism: Danio rerio
Type: Gene Ontology causal activity model

Annotated activities:
- mir144 acts causally upstream of or within definitive hemopoiesis [genetic interaction: PMID 24448023]
- mir144 acts causally upstream of or within miRNA-mediated post-transcriptional gene silencing [mutant phenotype: PMID 18941117]
- mir144 acts causally upstream of or within vasculature development [genetic interaction: PMID 24448023]
- mir144 acts causally upstream of or within primitive hemopoiesis [genetic interaction: PMID 24448023]
- mir144 acts causally upstream of or within primitive erythrocyte differentiation [mutant phenotype: PMID 18941117]
- mir144 acts causally upstream of or within regulation of primitive erythrocyte differentiation [genetic interaction: PMID 24448023]